Caption: Schematic of the mechanism by which EA intervention protects cognition in APP/PS1 mice. This schematic is derived from the results of this experiment combined with the results of our previous experiments.
Paper: Electroacupuncture Ameliorates Cognitive Impairment by Inhibiting the JNK Signaling Pathway in a Mouse Model of Alzheimer’s Disease. Yinshan Tang, et al. Front Aging Neurosci. 2020;12:23. PMC7016202, F7
Pathway figure: The mechanism by which EA intervention protects cognition in APP/PS1 mice
